Citric_Acid_Cycle
Type: phenotype
Organism: Homo sapiens
Identifier: SIGNOR-PH191

Targets:
1. Citric_Acid_Cycle (phenotype) up-regulates succinate(2-) (small molecule). PMID 28185716